# 3-hydroxyaminophenol:NAD+ oxidoreductase
KEGG reaction R09288

## Equation
3-Nitrophenol + 2 NADH + 2 H+ <=> 3-Hydroxyaminophenol + 2 NAD+ + H2O

## Compounds
  H2O (C00001, H2O)
  NAD+ (C00003, C21H28N7O14P2)
  NADH (C00004, C21H29N7O14P2)
  H+ (C00080, H)
  3-Nitrophenol (C14418, C6H5NO3)
  3-Hydroxyaminophenol (C14602, C6H7NO2)

## Substrate-product pairs
  NAD+ / NADH (RC00001)
  3-Nitrophenol / 3-Hydroxyaminophenol (RC00250)

## Pathways
  Aminobenzoate degradation (map00627)
  Microbial metabolism in diverse environments (map01120)

## Enzymes
  (EC 1.7.1.-)

## Comment
  3-nitrophenol nitroreductase
